Organism: Rattus norvegicus
Source: PhosphoSitePlus regulatory sites

Modified sites with a known effect (2):
- S15 phosphorylation: FSLLRSPsWEPFRDW | function: intracellular localization; protein conformation | PMID 36260112; 37575200
- S86 phosphorylation: RALNRQLsSGVSEIR | function: intracellular localization; enzymatic activity, induced | process: cytoskeletal reorganization | note: Actin polymerization induced | PMID 24914207; 33557752; 36260112

Protein: Hspb1 (heat shock protein family B (small) member 1)
Protein type: Chaperone; Heat shock protein; Motility/polarity/chemotaxis; SUMO LIGASE; SUMO ligase
UniProt: P42930
